A biosynthetic gene cluster
Organism: Leptolyngbya sp. ISBN3-Nov-94-8 (NCBI taxon 1798139)
Biosynthetic class: PKS
Locus: KT727016.1
Annotation: completeness unknown, quality questionable, entry retired (validation failed).

Genes, in cluster order
ORF1 (AMH40431.1; 437 aa, - strand): lipase
phmA (AMH40432.1; 391 aa, - strand): acyl carrier protein synthetase. predicted role: biosynthetic; domain order PKS_KS(Iterative-KS)
phmB (AMH40442.1; 85 aa, + strand): ACP
phmC (AMH40435.1; 315 aa, + strand): transacylase. predicted role: biosynthetic; domain order PKS_AT
phmD (AMH40436.1; 288 aa, + strand): transacylase. predicted role: biosynthetic; domain order PKS_AT
phmE (AMH40422.1; 5053 aa, + strand): PKS. predicted role: biosynthetic; domain order PKS_DH2 - FkbH - ACP - PKS_KS(Trans-AT-KS) - Trans-AT_docking - ECH - ECH - ACP_beta - ACP_beta - PKS_KS(Trans-AT-KS) - Trans-AT_docking - PKS_KR - PP-binding - PKS_KS(Trans-AT-KS) - Trans-AT_docking - PKS_KR
phmF (AMH40421.1; 7193 aa, + strand): PKS. predicted role: biosynthetic; domain order cMT - PP-binding - PKS_KS(Trans-AT-KS) - Trans-AT_docking - PKS_KR - PKS_PP - PKS_KS(Trans-AT-KS) - Trans-AT_docking - PKS_KR - cMT - PP-binding - PKS_KS(Trans-AT-KS) - Trans-AT_docking - PKS_KR - PKS_PP - PKS_KS(Trans-AT-KS) - Trans-AT_docking - ACP_beta - ACP_beta - PKS_KS(Trans-AT-KS) - Trans-AT_docking - cMT - PKS_KR - PP-binding
orf2 (AMH40427.1; 600 aa, - strand): Serine/threonine kinase
phmG (AMH40433.1; 384 aa, + strand): mono-oxygenase. predicted role: other
phmH (AMH40423.1; 4399 aa, + strand): PKS. predicted role: biosynthetic; domain order PKS_KS(Trans-AT-KS) - PKS_PP - PKS_KS(Trans-AT-KS) - Trans-AT_docking - PKS_KR - PP-binding - PKS_KS(Trans-AT-KS) - Trans-AT_docking - PKS_DH2 - PS - PKS_KR - PKS_PP - PKS_KS(Trans-AT-KS) - Trans-AT_docking - ACP_beta
phmI (AMH40443.1; 6342 aa, + strand): PKS. predicted role: biosynthetic; domain order ACP_beta - PKS_KS(Trans-AT-KS) - Trans-AT_docking - ECH - ECH - ACP_beta - PKS_KS(Trans-AT-KS) - Trans-AT_docking - PKS_KR - PP-binding - PKS_KS(Trans-AT-KS) - Trans-AT_docking - PKS_DH2 - PKS_KR - PKS_PP - PKS_KS(Trans-AT-KS) - Trans-AT_docking - ACP_beta - PKS_KS(Trans-AT-KS) - Trans-AT_docking - PKS_PP - Condensation_DCL
phmJ (AMH40426.1; 634 aa, - strand): FAD-dependent halogenase
phmK (AMH40428.1; 546 aa, + strand): hydrolase
orf3 (AMH40441.1; 115 aa, + strand): hypothetical protein
phmL (AMH40439.1; 237 aa, + strand): PPTase. predicted role: biosynthetic, additional; domain order ACPS
phmM (AMH40429.1; 486 aa, - strand): fatty acid CoA-ligase. predicted role: biosynthetic, additional; domain order Condensation_LCL
phmN (AMH40437.1; 255 aa, - strand): enoyl-CoA hydratase. predicted role: biosynthetic, additional; domain order ECH
phmO (AMH40438.1; 255 aa, - strand): enoyl-CoA hydratase. predicted role: biosynthetic, additional; domain order ECH
phmP (AMH40430.1; 440 aa, - strand): HMG-CoA synthase. predicted role: biosynthetic; domains Chal_sti_synt_N
orf4 (AMH40434.1; 357 aa, + strand): acetyltransferase
orf5 (AMH40424.1; 1411 aa, - strand): WD40 repeat-containing protein. predicted role: other
orf6 (AMH40440.1; 202 aa, - strand): hypothetical protein
phmQ (AMH40425.1; 822 aa, + strand): phosphoenolpyruvate synthase. predicted role: biosynthetic, additional; domains PPDK_N
phmG (AMH40427): mono-oxygenase

References: PMID 26769357, doi:10.1002/cbic.201500467, doi:10.1039/d0cc03055d

This cluster makes phormidolide (MIBiG BGC0001350).

Compounds
phormidolide: C59H97BrO12, 1076.6163 Da; SMILES CCCCCCCCCCCCCCCC(O[C@H](C[C@H](O)[C@@H](C)[C@H](O)C[C@H](O)C(C)(C)[C@H](O)C/C(C)=C/C(O)[C@@]1(C)O[C@@H](C/C(C)=C/C(C[C@H](O)C/C=C/C(C)=C/2)=C)C[C@H]1OC2=O)CC(/C(OC)=C\Br)=C)=O; structure evidence: NMR [doi:10.1002/cbic.201500467, doi:10.1039/d0cc03055d]; database ids cyanometdb:CyanoMetDB_0346, pubchem:101209503, npatlas:NPA04201